Reaction: monacolin-J-acid:(S)-2-methylbutanoyl-[acp] (S)-2-methylbutanoyltransferase
KEGG reaction R11126

Equation
Monacolin J acid + (S)-2-Methylbutanoyl-[acp] <=> Lovastatin acid + Acyl-carrier protein

Compounds
Acyl-carrier protein (C00229, HSR)
Monacolin J acid (C20854, C19H30O5)
(S)-2-Methylbutanoyl-[acp] (C21129, C5H9OSR)
Lovastatin acid (C21130, C24H38O6)

Substrate-product pairs
Monacolin J acid / Lovastatin acid (RC00055)

Pathways
Biosynthesis of various other secondary metabolites (map00997)
Metabolic pathways (map01100)
Biosynthesis of secondary metabolites (map01110)

Modules
Lovastatin biosynthesis, malonyl-CoA => lovastatin acid (M00893)

Enzymes
monacolin J acid methylbutanoate transferase (EC 2.3.1.238)

Orthologs
monacolin J acid methylbutanoate transferase (LOVD, K20983)

Comment
Acy-carrier protein is acp domain of LOVF.

Cross-references
RHEA: 43067
